# Ackermannviridae DNA polymerase
KEGG ortholog K26611
Symbol: pol

Functional classification:
  KEGG Orthology (KO) > Not Included in Pathway or Brite > Unclassified: genetic information processing > Viral proteins
